# Putative allantoin permease (ybbW, b0511, UniProt P75712); also called Allantoin transport protein

Organism: Escherichia coli K-12 MG1655
Location: Cell inner membrane; Multi-pass membrane protein
General function: Involved in nucleobase transmembrane transporter activity
Specific function: Transport of allantoin

## Metabolites
Allantoin; Hydrogen ion

## Gene Ontology
Component: cell part; membrane
Function: nucleobase transmembrane transporter activity; nucleobase, nucleoside, nucleotide and nucleic acid transmembrane transporter activity; substrate-specific transmembrane transporter activity; transmembrane transporter activity; transporter activity
Process: establishment of localization; nucleobase, nucleoside, nucleotide and nucleic acid transport; transmembrane transport; transport

## References
PMID 9278503, PMID 10601204, PMID 15919996, PMID 16738553